Organism: Exiguobacterium sp. (strain ATCC BAA-1283 / AT1b)

Sub-pathway: D-fructose 6-phosphate from N-acetylneuraminate
Step 5 of 5: Glucosamine-6-phosphate deaminase, gene nagB (EAT1b_2255), UniProt C4L2C5, EC 3.5.99.6
  alpha-D-glucosamine 6-phosphate + H2O = beta-D-fructose 6-phosphate + NH4(+) [RHEA:12172]
  Function: Catalyzes the reversible isomerization-deamination of glucosamine 6-phosphate (GlcN6P) to form fructose 6-phosphate (Fru6P) and ammonium ion.
  Evidence for the pathway: by sequence model

Pathway: N-acetylneuraminate degradation (amino-sugar metabolism) in Exiguobacterium sp. (strain ATCC BAA-1283 / AT1b).
